Regulated entity: NQO1
Type: protein
Organism: Homo sapiens
Identifier: P15559
Protein name: NAD(P)H dehydrogenase [quinone] 1

Curated causal relations that act on it:
1. NFE2L1 (Endoplasmic reticulum membrane sensor NFE2L1) increases the expression of NQO1 by transcriptional regulation (indirect).
  Evidence (PMID 8962164; Homo sapiens): These results indicated that hARE-mediated expression of the NQO1 gene and its induction by xenobiotics and antioxidants are mediated by Nrf1 and Nrf2.
2. NFE2L2 (Nuclear factor erythroid 2-related factor 2) increases the expression of NQO1 by transcriptional regulation.
  Evidence (PMID 24024136; Homo sapiens): In both models, the inducer-modified and Nrf2-bound Keap1 is inactivated and, consequently, newly synthesized Nrf2 proteins bypass Keap1 and translocate into the nucleus, bind to the ARE and drive the expression of Nrf2 target genes such as NAD(P)H quinone oxidoreductase 1 (NQO1), heme oxygenase 1 (HMOX1), glutamate-cysteine ligase (GCL) and glutathione S transferases (GSTs).
  Evidence (PMID 8962164; Homo sapiens): These results indicated that hARE-mediated expression of the NQO1 gene and its induction by xenobiotics and antioxidants are mediated by Nrf1 and Nrf2.
3. vadimezan (chemical) down-regulates NQO1 by chemical inhibition.
  Evidence (Other; Homo sapiens; Selleck)
4. AKT1 (RAC-alpha serine/threonine-protein kinase) destabilizes NQO1 by phosphorylation at Ser40 (KGWEVVEsDLYAMNF), Thr128 (FIGEFAYtYAAMYDK).
  Evidence (PMID 31358653; Homo sapiens, HEK-293 cell): Akt phosphorylates NQO1 on S40 and T128 residues. Here we show that Akt phosphorylates NQO1 at T128 residues and triggers its polyubiquitination and proteasomal degradation, abrogating its antioxidative effects in PD. Akt binds NQO1 in a phosphorylation-dependent manner. Interestingly, Akt, but not PINK1, provokes NQO1 phosphorylation and polyubiquitination with Parkin as an E3 ligase.
5. NFE2L3 (Nuclear factor erythroid 2-related factor 3) represses the expression of NQO1 by transcriptional regulation.
  Evidence (PMID 15385560): Nrf3 negatively regulates antioxidant-response element-mediated expression and antioxidant induction of NAD(P)H:quinone oxidoreductase1 gene.
  Evidence (PMID 15385560): Deletion mutation analysis revealed that Nrf3 repression of NQO1 gene expression required heterodimerization and DNA binding domains but not transcriptional activation domain of Nrf3.